One subsystem of Dias2019 - GSM model of S. pneumoniae R6 (BioModels BIOMD0000001090), a genome-scale metabolic model of Streptococcus pneumoniae R6: 17 reactions and 19 genes.

1. AMP+Phosphoenolpyruvate+Orthophosphate=>ATP+Pyruvate+H2O, EC 2.7.9.2
   AMP + Phosphoenolpyruvate + Orthophosphate → H2O + Pyruvate + ATP  (cytoplasmic)
   Genes: spr0704

2. Pyruvate+Thiamindiphosphate=>2-(alpha-Hydroxyethyl)thiaminediphosphate+CO2, EC 1.2.4.1, 2.2.1.6, 4.1.1.1
   Thiamin diphosphate + Pyruvate → 2-(alpha-Hydroxyethyl)thiamine diphosphate + CO2  (cytoplasmic)
   Genes: ilvH [spr0402] or ilvB [spr0401]

3. 2-(alpha-Hydroxyethyl)thiaminediphosphate+EnzymeN6-(lipoyl)lysine=>[Dihydrolipoyllysine-residueacetyltransferase]S-acetyldihydrolipoyllysine+Thiamindiphosphate, EC 1.2.4.1
   2-(alpha-Hydroxyethyl)thiamine diphosphate + Enzyme N6-(lipoyl)lysine → Thiamin diphosphate + [Dihydrolipoyllysine-residue acetyltransferase] S-acetyldihydrolipoyllysine  (cytoplasmic)

4. Acetyl-CoA+EnzymeN6-(dihydrolipoyl)lysine<=>CoA+[Dihydrolipoyllysine-residueacetyltransferase]S-acetyldihydrolipoyllysine, EC 2.3.1.12
   Enzyme N6-(dihydrolipoyl)lysine + Acetyl-CoA ⇌ CoA + [Dihydrolipoyllysine-residue acetyltransferase] S-acetyldihydrolipoyllysine  (cytoplasmic)
   Genes: acoC [spr1049]

5. Pyruvate+Orthophosphate+Oxygen=>Acetylphosphate+Hydrogenperoxide+CO2, EC 1.2.3.3
   Oxygen + Pyruvate + Orthophosphate → Acetyl phosphate + Hydrogen peroxide + CO2  (cytoplasmic)
   Genes: spxB [spr0642]

6. ATP+Acetate<=>ADP+Acetylphosphate, EC 2.7.2.1
   ATP + Acetate ⇌ Acetyl phosphate + ADP  (cytoplasmic)
   Genes: ackA [spr1854]

7. Acetylphosphate+H2O=>Acetate+Orthophosphate, EC 3.6.1.7
   H2O + Acetyl phosphate → Orthophosphate + Acetate  (cytoplasmic)
   Genes: acyP [spr1789]

8. CoA+Acetylphosphate<=>Acetyl-CoA+Orthophosphate, EC 2.3.1.8
   CoA + Acetyl phosphate ⇌ Acetyl-CoA + Orthophosphate  (cytoplasmic)
   Genes: pta [spr1007]

9. Acetaldehyde+CoA+NAD+<=>Acetyl-CoA+NADH+H+, EC 1.2.1.10
   CoA + Acetaldehyde + NAD+ ⇌ NADH + H+ + Acetyl-CoA  (cytoplasmic)
   Genes: adhE [spr1837]

10. 2Acetyl-CoA=>CoA+Acetoacetyl-CoA, EC 2.3.1.9
   2 Acetyl-CoA → CoA + Acetoacetyl-CoA  (cytoplasmic)

11. ATP+Acetyl-CoA+HCO3-+H+=>ADP+Orthophosphate+Malonyl-CoA, EC 6.4.1.2
   H+ + Acetyl-CoA + ATP + HCO3- → Orthophosphate + ADP + Malonyl-CoA  (cytoplasmic)
   Genes: accD [spr0386] and accA [spr0387] and spr0388

12. CoA+Pyruvate=>Acetyl-CoA+Formate, EC 2.3.1.54
   CoA + Pyruvate → Formate + Acetyl-CoA  (cytoplasmic)
   Genes: pflF [spr0232] or pfl [spr0415]

13. Pyruvate+NADH+H+=>(S)-Lactate+NAD+, EC 1.1.1.27
   NADH + H+ + Pyruvate → (S)-Lactate + NAD+  (cytoplasmic)
   Genes: ldh [spr1100]

14. (S)-lactate+oxygen=>pyruvate+hydrogenperoxide, EC 1.13.12.4
   Oxygen + (S)-Lactate → Pyruvate + Hydrogen peroxide  (cytoplasmic)
   Genes: lctO [spr0627]

15. H2O+Phosphoenolpyruvate+CO2=>Orthophosphate+Oxaloacetate, EC 4.1.1.31
   H2O + Phosphoenolpyruvate + CO2 → Oxaloacetate + Orthophosphate  (cytoplasmic)
   Genes: ppc [spr0974]

16. ADP+Phosphoenolpyruvate=>ATP+Pyruvate, EC 2.7.1.40
   Phosphoenolpyruvate + ADP → Pyruvate + ATP  (cytoplasmic)
   Genes: pykF [spr0797]

17. EnzymeN6-(dihydrolipoyl)lysine+NAD+<=>EnzymeN6-(lipoyl)lysine+NADH+H+, EC 1.8.1.4
   Enzyme N6-(dihydrolipoyl)lysine + NAD+ ⇌ NADH + H+ + Enzyme N6-(lipoyl)lysine  (cytoplasmic)
   Genes: acoL [spr1048]

Genes: ackA, acyP, spr0704, ppc, adhE, ilvH, ilvB, acoC, pykF, pta, accD, accA, spr0388, lctO, spxB, pflF, pfl, ldh, acoL

Subsystem: Pyruvate metabolism